MNXR157436: Ferric dicitrate reductase frxr 42

Reaction: 4 citrate (MNXM1107752) + 2 Fe(2+) (MNXM1370983) + Ferredoxin (oxidized form 4:2) (MNXM145541) = 2 Fe(III)dicitrate (MNXM1107801) + Ferredoxin (reduced form 4:2) (MNXM145542)
Not balanced or not checked.

The same reaction in each source database:
- BiGG FE3DCITR (Ferric dicitrate reductase frxr 42): 4 Citrate + 2 Fe2+ mitochondria + Ferredoxin (oxidized form 4:2) = Ferredoxin (reduced form 4:2) + 2 Fe(III)dicitrate
